MNXR198599: arginine decarboxylase

Reaction: S-adenosyl 3-(methylsulfanyl)propylamine (MNXM1103325) + CO2 (MNXM13) = (S)-S-adenosyl-L-methionine (MNXM1363766) + H(+) (MNXM1)
Mass and charge balanced.
Compounds:
- S-adenosyl 3-(methylsulfanyl)propylamine (MNXM1103325; chebi:57443), C14H24N6O3S, charge 2, SMILES C[S+](CCC[NH3+])C[C@H]1O[C@@H](N2C=NC3=C(N)N=CN=C32)[C@H](O)[C@@H]1O
- CO2 (MNXM13; chebi:16526), CO2, charge 0, SMILES O=C=O
- (S)-S-adenosyl-L-methionine (MNXM1363766; chebi:142094), C15H23N6O5S, charge 1, SMILES C[S@@+](CC[C@H]([NH3+])C(=O)[O-])C[C@H]1O[C@@H](N2C=NC3=C2N=CN=C3N)[C@H](O)[C@@H]1O
- H(+) (MNXM1; mnx:PROTON), H, charge 1, SMILES [H+]
EC numbers: 4.1.1.19 (arginine decarboxylase); 4.1.1.50 (adenosylmethionine decarboxylase)

The same reaction in each source database:
- SABIO-RK 731: S-Adenosyl-L-methionine = CO2 + S-Adenosylmethioninamine
